An enzyme

The enzyme described above: Transferred to 3.4.21.67
EC 3.4.21.14
Class: Hydrolases > Acting on peptide bonds (peptidases) > Serine endopeptidases

Comment:
  Transferred entry: now EC 3.4.21.67 endopeptidase So

History:
  EC 3.4.21.14 created 1961 as EC 3.4.4.16, transferred 1972 to EC 3.4.21.14, modified 1986, deleted 1992
